One subsystem of Feist2007_EcMetabol_flux1 (BioModels MODEL3023609334), a genome-scale metabolic model of Escherichia coli: 13 reactions and 16 genes.

- Dopamine + H2O + O2 => 3 4 Dihydroxyphenylacetaldehyde + Hydrogen peroxide + Ammonium in the periplasm. 4 2 Aminoethyl 1 2 benzenedioloxygen oxidoreductase deaminating flavin containing (EC 1.4.3.6), encoded by tynA [b1386].
- Allantoin + H2O => Allantoate + H in the cytosol. allantoinase (EC 3.5.2.5), encoded by allB [b0512].
- Cyanate CNO + 3 H + Bicarbonate => 2 CO2 + Ammonium in the cytosol. Cyanate aminohydrolase (EC 4.2.1.104), encoded by cynS [b0340].
- H + Nicotinamide adenine dinucleotide reduced + 2 Nitric oxide NO => H2O + Nitrous oxide + NAD+ in the cytosol. NADHflavorubredoxin oxidoreductase (EC 1.7.1.14), encoded by norV [b2710] and norW [b2711].
- Ubiquinol 8 [cytosol] + Nitrate [periplasm] => Ubiquinone 8 [cytosol] + H2O [periplasm] + Nitrite [periplasm]. Nitrate reductase Ubiquinol 8 (EC 1.7.99.4), encoded by (napB [b2203] and napA [b2206]) and napC [b2202] and napG [b2205] and napH [b2204].
- 3 Ubiquinol 8 [cytosol] + 2 H [periplasm] + Nitrite [periplasm] => 3 Ubiquinone 8 [cytosol] + 2 H2O [periplasm] + Ammonium [periplasm]. nitrite Reductase Ubiquinole 8 periplasm, encoded by nrfA [b4070] and nrfB [b4071] and nrfC [b4072] and nrfD [b4073].
- 3 Menaquinol 8 [cytosol] + 2 H [periplasm] + Nitrite [periplasm] => 3 Menaquinone 8 [cytosol] + 2 H2O [periplasm] + Ammonium [periplasm]. nitrite Reductase Menaquinole 8 periplasm, encoded by nrfA [b4070] and nrfB [b4071] and nrfC [b4072] and nrfD [b4073].
- Menaquinol 8 [cytosol] + Nitrate [periplasm] => Menaquinone 8 [cytosol] + H2O [periplasm] + Nitrite [periplasm]. Nitrate reductase Menaquinol 8 periplasm (EC 1.7.99.4), encoded by (napB [b2203] and napA [b2206]) and napC [b2202].
- Nicotinamide adenine dinucleotide reduced + 2 Nitric oxide NO + 2 O2 => H + NAD+ + 2 Nitrate in the cytosol. nitric oxide dioxygenase (EC 1.14.12.17), encoded by hmp [b2552].
- Nicotinamide adenine dinucleotide phosphate reduced + 2 Nitric oxide NO + 2 O2 => H + NADP+ + 2 Nitrate in the cytosol. nitric oxide dioxygenase (EC 1.14.12.17), encoded by hmp [b2552].
- H2O + O2 + Phenethylamine => Hydrogen peroxide + Ammonium + Phenylacetaldehyde in the periplasm. Phenethylamine oxidase (EC 1.4.3.6), encoded by tynA [b1386].
- H2O + O2 + Tyramine => 4 Hydroxyphenylacetaldehyde + Hydrogen peroxide + Ammonium in the periplasm. Tyramineoxygen oxidoreductase deaminating flavin containing periplasm (EC 1.4.3.6), encoded by tynA [b1386].
- 2 H + H2O + Ureidoglycolate => CO2 + Glyoxylate + 2 Ammonium in the cytosol. Ureidoglycolate hydrolase (EC 3.5.3.19), encoded by allA [b0505].

Subsystem: Nitrogen Metabolism